Kdm4d: innate immunity interactions
Curated in InnateDB. Organism: Mus musculus.

Kdm4d interacts with Ifnb1 (transcriptional regulation; Ifnb1 dna). chromatin immunoprecipitation assay, embryonic fibroblast, PMID 24656046
Stat4 interacts with Kdm4d (transcriptional regulation; Kdm4d dna). chromatin immunoprecipitation array, CD4-positive helper T cell, PMID 19710469